Pathway: (R)-pantothenate biosynthesis
Organism: Rhodopirellula baltica (strain DSM 10527 / NCIMB 13988 / SH1)

Class: Cofactor biosynthesis

Sub-pathway: (R)-pantoate from 3-methyl-2-oxobutanoate
Step 1 of 2: 3-methyl-2-oxobutanoate hydroxymethyltransferase, gene panB (RB9090), UniProt Q7UM39, EC 2.1.2.11
  (6R)-5,10-methylene-5,6,7,8-tetrahydrofolate + 3-methyl-2-oxobutanoate + H2O = 2-dehydropantoate + (6S)-5,6,7,8-tetrahydrofolate [RHEA:11824]
  Cofactors: Mg(2+)
  Location: Cytoplasm
  Evidence for the pathway: by sequence model

Sub-pathway: beta-alanine from L-aspartate
Step 1 of 1: Aspartate 1-decarboxylase, gene panD (RB6090), UniProt Q7UQU4, EC 4.1.1.11
  L-aspartate + H(+) = beta-alanine + CO2 [RHEA:19497]
  Cofactors: pyruvate
  Location: Cytoplasm
  Function: Catalyzes the pyruvoyl-dependent decarboxylation of aspartate to produce beta-alanine.
  Evidence for the pathway: by sequence model

Sub-pathway: (R)-pantothenate from (R)-pantoate and beta-alanine
Step 1 of 1: Pantothenate synthetase, gene panC (RB3735), UniProt Q7UTQ8, EC 6.3.2.1
  (R)-pantoate + beta-alanine + ATP = (R)-pantothenate + AMP + diphosphate + H(+) [RHEA:10912]
  Location: Cytoplasm
  Function: Catalyzes the condensation of pantoate with beta-alanine in an ATP-dependent reaction via a pantoyl-adenylate intermediate.
  Evidence for the pathway: by sequence model
